MNXR171418: reaction in the MetaNetX namespace

Reaction: (L-glutamyl)(n)-gamma-L-glutamyl-L-glutamyl-[protein] + L-glutamate = (L-glutamyl)(n+1)-gamma-L-glutamyl-L-glutamyl-[protein] + H2O
Not balanced or not checked.
Compounds:
- (L-glutamyl)(n)-gamma-L-glutamyl-L-glutamyl-[protein] (MNXM1088943; rheaP:15519)
- L-glutamate (MNXM741173; chebi:29985), C5H8NO4, charge -1, SMILES [NH3+][C@@H](CCC(=O)[O-])C(=O)[O-]
- (L-glutamyl)(n+1)-gamma-L-glutamyl-L-glutamyl-[protein] (MNXM1088944; rheaP:15675)
- H2O (WATER; mnx:WATER), H2O, charge 0, SMILES [H]O[H]

The same reaction in each source database:
- Rhea 60004: (L-glutamyl)(n+1)-gamma-L-glutamyl-L-glutamyl-[protein] + H2O = (L-glutamyl)(n)-gamma-L-glutamyl-L-glutamyl-[protein] + L-glutamate
